# AAur_2567 regulon

Organism: Brachybacterium faecium DSM 4810
Source: RegPrecise 3
Regulator type: Transcription factor
Size: 3 genes in 1 operons
Method: comparative genomics reconstruction; positions are relative to the first gene's start codon

Regulated operons:
- AAur_2567-lp_2743-lp_2744. Site: CATGGTTCATTAGTGGAGTAATGAACCAAC at -66 (score 6.4). Genes: AAur_2567 (Bfae_06980): Transcriptional regulator, GntR family; lp_2743 (Bfae_06990): ABC-type multidrug transport system, ATPase component; lp_2744 (Bfae_07000): ABC-type multidrug transport system, permease component.

Biological process: Multidrug resistance; Multidrug efflux
Regulator family: GntR/Others
Regulator locus tag: Bfae_06980
Regulog: AAur_2567 - Micrococcineae
